KAT2B (K(lysine) acetyltransferase 2B)
Signalling relations curated in SPIKE. Organism: Homo sapiens.

- Member of: MYSM1-KAT2B (complex); ATAC-(p/CAF) (complex); E2F1/DP1*/PCAF (complex); PCAF (complex)
- Upstream: HMGN1 activates (+) the regulation of H3 by KAT2B, acting on KAT2B [Lim 2005, PMID 16096646]
- Downstream: KAT2B activates (+) E2F1/DP1*. Acetylation of E2F1 (or activators E2Fs) on 3 lysine residues by PCAF increases its DNA-binding activity, stabilizes the protein and stimulates its transactivation potentiel.PMID: 15126619Stabilisation of E2F1 by acetylation of Lys-117, Lys-120 and Lys-125 by PCAF and, to a lesser extent, p300 acetyltransferases.PMID: 15123636Acetylated lysines on E2F1 are conserved and acetylated on E2F2 and E2F3.Acetylation by p300/CBP.PMID: 10753885 Generated from Curie catalysis re64_c_s623 and reaction () [Calzone 2008, PMID 18319725] [Frolov 2004, PMID 15126619] [Marzio 2000, PMID 10753885]
- Downstream: KAT2B activates (+) H3 by acetylation, acting on H3C7 [Lim 2005, PMID 16096646]
- Downstream: KAT2B inhibits (-) CCNA2 by mrna stability [Mateo 2009, PMID 19483727]
- Downstream: KAT2B activates (+) EP300 by physical interaction [Ueda 2007, PMID 17496784]
- Downstream: KAT2B activates (+) CREBBP by physical interaction [Ueda 2007, PMID 17496784]
- Downstream: KAT2B inhibits (-) CDK2 by acetylation [Mateo 2009, PMID 19773423]
- Downstream: KAT2B activates (+) H4 by acetylation, acting on H4C15 [Schiltz 1999, PMID 9880483]
- Downstream: KAT2B activates (+) SMAD2 by acetylation [Simonsson 2006, PMID 17074756]
- Downstream: KAT2B activates (+) HNF1A by physical interaction [Soutoglou 2000, PMID 10777539]
- Interacts with: SIRT2 (Y2H) [PMID 12887892, 17145710]; CLOCK [PMID 14645221]; HIF1A (Y2H) [PMID 16543236, 17145710]; PLCG1 [PMID 17474147]; PIK3R1 [PMID 17474147]; NCOA4 (IP) [PMID 16713569]; TWIST1 [PMID 10025406]; FOXO3 [PMID 14976264]; HNF1B [PMID 15509593]; PAG1 [PMID 8684459]; MYOD1 (Y2H) [PMID 17145710]; NCK1 [PMID 17474147]; NFYA (Y2H) [PMID 17145710]; NOTCH1 (IP) [PMID 10747963, 16713569]; NOTCH3 [PMID 11404076]; CHAF1B [PMID 9614144]; GATAD2A (Y2H) [PMID 17145710]; AR [PMID 10779504]; SNORD12C [PMID 11744716]; CREBBP [PMID 9687513]; GATAD2B (Y2H) [PMID 16415179, 17145710]; TP53 (Y2H) [PMID 17145710]; TAF9 (IP) [PMID 9674425]; RARA [PMID 14581481]; RELA [PMID 11931769]
- Interacts with: SMAD1 [PMID 14500836]; SMAD2 [PMID 11058129]; SMAD3 [PMID 11058129]; BMAL1 [PMID 14645221]; NR4A1 (IP) [PMID 16713569]; HRH4 [PMID 16415179]; SLK [PMID 17474147]